PLEKHM1
Organism: Homo sapiens
Identifier: Q9Y4G2
Protein name: Pleckstrin homology domain-containing family M member 1

Regulation collected from pathway and interaction resources:
E2F4 (Transcription factor E2F4) regulates transcription of PLEKHM1 [HTRIdb; PMID 17531812]
Binding partners, no direction known: ARL8B [HINT, IntAct; PMID 28325809, 37775038]; EIF2S2 [HPRD, SPIKE; PMID 16169070]; GABARAP [ELM, HINT, IntAct, KEGG; PMID 28655748, 25500191, 33452816]; MAP1LC3C [ELM, HINT; PMID 28655748]; MOB4 [HPRD, SPIKE; PMID 16169070]; PAFAH1B3 [HPRD, SPIKE; PMID 16169070]; RAB7A [HINT, IntAct, KEGG; PMID 27291868, 28325809, 33452816]; SERPINB9 [HPRD, SPIKE; PMID 16169070]; VPS39 [HINT, IntAct; PMID 28325809, 33452816]; VPS41 [HINT, IntAct; PMID 25500191, 28325809, 33452816]

Intercellular roles and location: intracellular